Pathway figure: Schematic diagram illustrating the molecular mechanism of PuWRKY22-mediated regulation under ABA stress
Paper: Populus ussuriensis PuWRKY22 Transcription Factor Activates the ABA Receptor PYL4 to Enhance Drought Resistance. Qiuhui Wang, et al. Plants (Basel). 2025 Sep;14(17). PMC12430080, F8

Caption: Schematic diagram illustrating the molecular mechanism of PuWRKY22-mediated regulation under ABA stress. PuWRKY22 directly binds to W-box elements in the promoter of Ptr.PYL4, enhancing its transcription and promoting stomatal closure to reduce water loss. Concurrently, PuWRKY22 activates ABA-responsive genes involved in photosynthesis (e.g., Ptr.NYC1, Ptr.PSB27-1) and ROS scavenging (e.g., Ptr.SOD2, Ptr.APXT) through the ABRE-mediated ABA signaling pathway, thereby improving drought tolerance. Indirect regulation of genes lacking W-box elements, such as Ptr.ARF3 and Ptr.GH3.6, likely balances stress responses with growth. This integrated regulatory network enhances plant adaptation to drought stress
